A KEGG ortholog group

Functional classification
  KEGG Orthology (KO) > Brite Hierarchies > Protein families: signaling and cellular processes > Ion channels
  Ion channels > Ligand-gated channels > Acid-sensing ion channel (ASIC)

The ortholog described above: acid-sensing ion channel, other
KEGG ortholog K03440
Symbol: ASICN

Genes in model organisms
  Drosophila melanogaster (fruit fly): rpk, 2R:<22427479..>22429584 ppk12, ppk6, 3R:<29664779..>29666783 ppk21, ppk29, 3R:complement(<26401909..>26403656) ppk15, 3R:<31265730..>31268511 ppk24, ppk30, 3R:<29672456..>29674223 ppk19, 3R:<27163124..>27165131 ppk31, ppk22, ppk8, 3L:<21534660..>21536861 ppk5, ppk13, 2L:complement(9771155..>9775030) ppk11, ppk16, ppk, ppk28, 3R:complement(<29666814..>29668877) ppk20, 2R:complement(<16653205..>16655046) Nach, ppk23, ppk26, 2L:complement(<6352324..>6354331) ppk7, 2L:<6354956..>6356672 ppk14
  Caenorhabditis elegans (nematode): del-9, delm-2, acd-1, acd-2, unc-105, deg-1, del-1, mec-10, delm-1, unc-8, mec-4, acd-5

Cross-references
  GO: 0044736
  TC: 1.A.6.1.4 1.A.6.2 1.A.6.4 1.A.6.5

References
  Adams CM et al. Ripped pocket and pickpocket, novel Drosophila DEG/ENaC subunits expressed in early development and in mechanosensory neurons. J Cell Biol 140:143-52 (1998) PMID:9425162
  Liu L et al. Drosophila DEG/ENaC pickpocket genes are expressed in the tracheal system, where they may be involved in liquid clearance. Proc Natl Acad Sci U S A 100:2128-33 (2003) doi:10.1073/pnas.252785099
